Text mining of the figure suggests these Homo sapiens genes: IGF1R, PTEN, PDK1, TSC2, TSC1, ELF3, ULK1, EIF4E

Caption: Regulatory networks of mTOR inhibitors and miRNAs in controlling the mTOR pathway in cancer. Green microRNAs (miRNAs) represent oncogenic activities, whereas the red represent tumour suppressor activities. Green lines indicate activation, whereas the red indicate inhibition.
Paper: Chemical Inhibitors and microRNAs (miRNA) Targeting the Mammalian Target of Rapamycin (mTOR) Pathway: Potential for Novel Anticancer Therapeutics. Naif AlQurashi, et al. Int J Mol Sci. 2013 Feb;14(2):3874-3900. PMC3588076, Figure 3
Pathway figure: Regulatory networks of mTOR inhibitors and miRNAs in controlling the mTOR pathway in cancer
